MNXR170760: reaction in the MetaNetX namespace

Reaction: 2-(9Z,12Z-octadecadienoyl)-sn-glycero-3-phosphocholine + H(+) + octadecanoate = 1-octadecanoyl-2-(9Z,12Z)-octadecadienoyl-sn-glycero-3-phosphocholine + H2O
Mass and charge balanced.
Compounds:
- 2-(9Z,12Z-octadecadienoyl)-sn-glycero-3-phosphocholine (MNXM150585; chebi:76084), C26H50NO7P, charge 0, SMILES CCCCC/C=C\C/C=C\CCCCCCCC(=O)O[C@H](CO)COP(=O)([O-])OCC[N+](C)(C)C
- H(+) (MNXM1; mnx:PROTON), H, charge 1, SMILES [H+]
- octadecanoate (MNXM236; chebi:25629), C18H35O2, charge -1, SMILES CCCCCCCCCCCCCCCCCC(=O)[O-]
- 1-octadecanoyl-2-(9Z,12Z)-octadecadienoyl-sn-glycero-3-phosphocholine (MNXM32533; chebi:84822), C44H84NO8P, charge 0, SMILES CCCCC/C=C\C/C=C\CCCCCCCC(=O)O[C@H](COC(=O)CCCCCCCCCCCCCCCCC)COP(=O)([O-])OCC[N+](C)(C)C
- H2O (WATER; mnx:WATER), H2O, charge 0, SMILES [H]O[H]

The same reaction in each source database:
- Rhea 56636: 1-octadecanoyl-2-(9Z,12Z)-octadecadienoyl-sn-glycero-3-phosphocholine + H2O = 2-(9Z,12Z-octadecadienoyl)-sn-glycero-3-phosphocholine + octadecanoate + H(+)
